Acid stress proteins (controlled by YvrI-YvrHa)

Organism: Bacillus subtilis 168
Source: SubtiWiki functional category

Genes and their functions:
- oxdC (BSU_33240): unknown
   product: oxalate decarboxylase
   EC: 4.1.1.2
   reaction: H+ + oxalate => CO2 + formate (according to UniProt)
   cofactors: requires two Mn(II) centers for activity [PMID 24444454, 19473032]
   modification: phosphorylated on Arg-12 [PMID 22517742]
   localization: cytoplasm (according to Swiss-Prot)
- rsiO (BSU_33250): control of Sig(sigO-rsoA) activity
   product: anti-Sig(sigO-rsoA)
   localization: cell membrane [PMID 26651345]
- rsoA (BSU_33222): RNA polymerase sigma factor
   product: co-sigma factor (with sigO)
- sigO (BSU_33230): RNA polymerase sigma factor
   product: co-sigma factor with rsoA
- yvrJ (BSU_33239): unknown

Parent categories: Lifestyles > Coping with stress
